SBML model, repository sybila/biodivine-boolean-models: Treatment of Castration-Resistant Prostate Cancer

Publication: PMID 28361666

Background: Prostate cancer is one of the most prevalent cancers in males in the United States and amongst the leading causes of cancer related deaths. A particularly virulent form of this disease is castration-resistant prostate cancer (CRPC), where patients no longer respond to medical or surgical castration. CRPC is a complex, multifaceted and heterogeneous malady with limited standard treatment options.Results: The growth and progression of prostate cancer is a complicated process that involves multiple pathways. The signaling network comprising the integral constituents of the signature pathways involved in the development and progression of prostate cancer is modeled as a combinatorial circuit. The failures in the gene regulatory network that lead to cancer are abstracted as faults in the equivalent circuit and the Boolean circuit model is then used to design therapies tailored to counteract the effect of each molecular abnormality and to propose potentially efficacious combinatorial therapy regimens. Furthermore, stochastic computational modeling is utilized to identify potentially vulnerable components in the network that may serve as viable candidates for drug development. Conclusion: The results presented herein can aid in the design of scientifically well-grounded targeted therapies that can be employed for the treatment of prostate cancer patients.

Compartments: extracellular; cytosol

Species
- Temsirolimus [extracellular]: symbol S_1; fixed. Temsirolimus is a known inhibitor of mTOR.
- PTEN [extracellular]: symbol S_7; fixed. Phosphatase and tensin homolog Uniprot ID: P60484 Gene Name: PTEN Gene ID: 5728
- NRG1 [extracellular]: symbol S_9; fixed. Neuregulin 1 Uniprot ID: Q02297 Gene: NRG1 Gene ID: 3084
- IGF [extracellular]: symbol S_13; fixed. Insulin-like growth factor Uniprot ID: P05019 Gene: IGF1 Gene ID: 3479
- Cixutumumab [extracellular]: symbol S_14; fixed. Cixutumumab is a known IGFR1 inhibitor.
- BKM120 [extracellular]: symbol S_17; fixed. BKM120 also known as buparlisib is a known inhibitor of PIK3CA.
- Androgens [extracellular]: symbol S_22; fixed. This node referes to sex hormones that are responsible for male traits. Testosterone is the most important one.
- AZD6244 [extracellular]: symbol S_24; fixed. This is a drug that is an inhibitor of MEK1.
- Lapatinib [extracellular]: symbol S_31; fixed. Lapatinib is a known inhibitor of ERBB2 adn EGFR. However, cancer cells have been know to acquire resistance to it.
- AZD5363 [extracellular]: symbol S_34; fixed. Pyrrolopyrimidine derivative and ATP-competitive inhibitor of all AKT kinases.
- Enzalutamide [extracellular]: symbol S_35; fixed. Enzalutamide is a drug that target/inhibit the androgen receptor.
- EGF [extracellular]: symbol S_37; fixed. Epidermal Growth Factor Uniprot ID: P01133 Gene Name: EGF Gene ID: 1950
- NKX3.1 [extracellular]: symbol S_38; fixed. Prostate homeobox gene Uniprot ID: Q99801 Gene: NKX3-1 Gene ID: 4824
- HBEGF [extracellular]: symbol S_39; fixed. Heparin binding EGF-like growth factor Uniprot ID: Q99075 Gene Name: HBEGF Gene ID: 1839
- TSC 1/2 [cytosol]: symbol S_2; initial 0; levels 0-1. Tuberous sclerosis complex heterodimer Uniprot ID: Q92574/P49815 Gene Name: TSC1/TSC2 Gene ID: 7248/7249
- RP6SKB1 [cytosol]: symbol S_3; initial 0; levels 0-1. Ribosomal protein S6 kinase beta-1 Gene Name: RPS6KB1 Uniprot ID: P23443 Gene ID: 6198
- PSA [cytosol]: symbol S_4; initial 0; levels 0-1. Prostate specific antigen Uniprot ID: P07288 Gene: KLK3 Gene ID: 354
- MEK1 [cytosol]: symbol S_5; initial 0; levels 0-1. Mitogen - Activated Protein Kinase Kinase 1 Gene Name: MAP2K1 Uniprot ID: Q02750 Gene ID: 5064
- AR/AR [cytosol]: symbol S_6; initial 0; levels 0-1. Androgen Receptor Dimer
- mTOR [cytosol]: symbol S_8; initial 0; levels 0-1. Mammalian Target of Rapamycin Uniprot ID: P42345 Gene Name: MTOR Gene ID: 2475
- EGFR/ERBB2 [cytosol]: symbol S_10; initial 0; levels 0-1. Epidermal growth factor receptor / homologous receptor (HER2/neu) Gene: EGFR/ERBB2 UniProt ID: P00533/P04626 Gene ID: 1956/2064
- AKT [cytosol]: symbol S_11; initial 0; levels 0-1. Protein Kinase B Gene Name: AKT1 Uniprot ID: P31749 Gene ID: 207
- BAD [cytosol]: symbol S_12; initial 0; levels 0-1. BCL2-associated agonist of cell death Gene Name: BAD Uniprot ID: Q92934 Gene ID: 572
- TMPRSS2 [cytosol]: symbol S_15; initial 0; levels 0-1. Transmembrane protease serine 2 Uniprot ID: O15393 Gene: TMPRSS2 Gene ID: 7113
- IGFR1A/B [cytosol]: symbol S_16; initial 0; levels 0-1. Insulin-like growth factor-1 receptors A and B
- SP1 [cytosol]: symbol S_18; initial 0; levels 0-1. Specificity protein 1 Gene: SP1 UniProt ID: P08047 Gene ID: 6667
- RHEB [cytosol]: symbol S_19; initial 0; levels 0-1. Monomeric ras homolog Uniprot ID: Q15382 Gene Name: RHEB Gene ID: 6009
- GRB2/SOS [cytosol]: symbol S_20; initial 0; levels 0-1. growth factor receptor bound protein-2 bound to SOS Gene: GRB2/SOS1 UniProt ID: P62993/Q07889 Gene ID: 2885/6654
- Ras [cytosol]: symbol S_21; initial 0; levels 0-1. small G-protein Uniprot ID: P01112 Gene ID: 3265 Gene Name: RAS
- ERK1/2 [cytosol]: symbol S_23; initial 0; levels 0-1. Extracellular adjusting protein kinase1 and 2 Uniprot ID: P27361 /P28482 Gene Name: MAPK3/MAPK1 Gene ID: 5595/5594
- EFGR [cytosol]: symbol S_25; initial 0; levels 0-1. Epidermal growth factor receptor (equivalent to EGFR). Gene: EGFR UniProt ID: P00533 Gene ID: 1956
- PIP3 [cytosol]: symbol S_26; initial 0; levels 0-1. Phosphoinositide-3,4,5-trisphosphate
- SRF - ELK1 [cytosol]: symbol S_27; initial 0; levels 0-1. Uniprot ID: P11831/P19419 Serum Response Factor - cofactor (ELK1) Gene: SRF/ELK1 Gene ID: 6722/2002
- CDK2-Cyclin E [cytosol]: symbol S_28; initial 0; levels 0-1. Cyclin Dependent kinase 2 - Cyclin E complex Gene: CDK2/CCNE1 UniProt ID: P24941/P24864 Gene ID: 1017/898
- ERBB2/3 [cytosol]: symbol S_29; initial 0; levels 0-1. Receptor Tyrosine Kinases erbB-2/ erbB-3 Uniprot ID: P04626/P21860 Gene Name: ERBB2/ERBB3 Gene ID: 2064/2065
- AR/HSP [cytosol]: symbol S_30; initial 0; levels 0-1. Androgen Receptor/ Heat Shock Protein
- IRS1 [cytosol]: symbol S_32; initial 0; levels 0-1. Insulin Receptor Substrate Uniprot ID: P35568 Gene Name: IRS1 Gene ID: 3667
- PDPK1 [cytosol]: symbol S_33; initial 0; levels 0-1. 3-Phosphoinositide dependent protein kinase-1 Uniprot ID: O15530 Gene Name: PDPK1 Gene ID: 5170
- p21 [cytosol]: symbol S_36; initial 0; levels 0-1. Cyclin-dependent kinase inhibitor 1A Gene Name: CDKN1A Uniprot ID: P38936 Gene ID: 1026
- PIK3CA [cytosol]: symbol S_40; initial 0; levels 0-1. Lipid Kinase Uniprot ID: P42336 Gene Name: PIK3CA Gene ID: 5290
- BCL2 [cytosol]: symbol S_41; initial 0; levels 0-1. B-cell lymphoma 2 Gene Name: BCL2 Uniprot ID: P10415 Gene ID: 596
- Raf [cytosol]: symbol S_42; initial 0; levels 0-1. Proto-oncogene c-RAF Gene Name: RAF1 Uniprot ID: P04049 Gene ID: 5894

Logical rules
- TSC 1/2 [cytosol]: level 1 if not (S_11 = 1 and not (S_34 = 1)); otherwise 0
   inputs: AZD5363 [extracellular] (inhibits), AKT [cytosol] (inhibits)
   AKT is a negative regulator of TSC 1/2. AZD5363 is an AKT inhibitor.
- RP6SKB1 [cytosol]: level 1 if S_8 = 1 and not (S_1 = 1) or S_23 = 1 or S_33 = 1; otherwise 0
   inputs: mTOR [cytosol] (activates), Temsirolimus [extracellular] (inhibits), PDPK1 [cytosol] (activates), ERK1/2 [cytosol] (activates)
   ERK1/2, mTOR, and PDPK1 are positive regulators of RP6SKB1. Temsirolimus is a mTOR inhibitor.
- PSA [cytosol]: level 1 if S_6 = 1 and not (S_35 = 1); otherwise 0
   inputs: AR/AR [cytosol] (activates), Enzalutamide [extracellular] (inhibits)
   AR/AR is a positive regulator of PSA. Enzalutamide is an androgen receptor signaling inhibitor.
- MEK1 [cytosol]: level 1 if S_42 = 1; otherwise 0
   inputs: Raf [cytosol] (activates)
   Raf activates MEK1.
- AR/AR [cytosol]: level 1 if S_11 = 1 or S_30 = 1; otherwise 0
   inputs: AR/HSP [cytosol] (activates), AKT [cytosol] (activates)
   AKT and AR/HSP are positive regulators of AR/AR.
- mTOR [cytosol]: level 1 if S_19 = 1; otherwise 0
   inputs: RHEB [cytosol] (activates)
   RHEB is a positive regulator of mTOR.
- EGFR/ERBB2 [cytosol]: level 1 if S_37 = 1; otherwise 0
   inputs: EGF [extracellular] (activates)
   EGF activates EGFR/ERBB2
- AKT [cytosol]: level 1 if S_38 = 1 and not (S_7 = 1) and not (S_33 = 1) or S_33 = 1 or S_7 = 1 and not (S_33 = 1) and not (S_38 = 1) or not (S_7 = 1 or S_33 = 1 or S_38 = 1); otherwise 0
   inputs: PTEN [extracellular] (dual effect), PDPK1 [cytosol] (dual effect), NKX3.1 [extracellular] (dual effect)
   NKX3 and PTEN are negative regulators of AKT. PDPK1 is a positive regulator of AKT. PTEN and NKX3.1 are listed as positive regulators in order to match the Boolean logic AKT= (NOT NKX3.1) OR (NOT PTEN) OR (PDPK1). Setting PTEN and NKX3.1 as positive regualtors with the condition that the other two nodes are inactive enables an equivalent activity to the equation stated in the paper.
- BAD [cytosol]: level 1 if not (S_3 = 1 or S_11 = 1); otherwise 0
   inputs: RP6SKB1 [cytosol] (inhibits), AKT [cytosol] (inhibits)
   AKT and RP6SKB1 are negative regulators of BAD.
- TMPRSS2 [cytosol]: level 1 if S_6 = 1 and not (S_35 = 1); otherwise 0
   inputs: AR/AR [cytosol] (activates), Enzalutamide [extracellular] (inhibits)
   AR/AR is a positive regulator of TMPRSS2. Enzalutamide is an androgen receptor signaling inhibitor.
- IGFR1A/B [cytosol]: level 1 if S_13 = 1; otherwise 0
   inputs: IGF [extracellular] (activates)
   IGF activates IGFR1A/B.
- SP1 [cytosol]: level 1 if S_23 = 1; otherwise 0
   inputs: ERK1/2 [cytosol] (activates)
   ERK1/2 is a positive regulator of SP1.
- RHEB [cytosol]: level 1 if not (S_2 = 1); otherwise 0
   inputs: TSC 1/2 [cytosol] (inhibits)
   TSC 1/2 is a negative regulator of RHEB.
- GRB2/SOS [cytosol]: level 1 if S_25 = 1 and not (S_31 = 1) or S_10 = 1 and not (S_31 = 1) or S_16 = 1 or S_29 = 1 and not (S_31 = 1); otherwise 0
   inputs: Lapatinib [extracellular] (inhibits), ERBB2/3 [cytosol] (activates), EFGR [cytosol] (activates), EGFR/ERBB2 [cytosol] (activates), IGFR1A/B [cytosol] (activates)
   EFGR, EGFR/ERBB2, ERBB2/3, and IGFR1A/B are positive regulators of GRB2/SOS. Lapatinib inhibits EGFR/ErbB2 signaling.
- Ras [cytosol]: level 1 if S_20 = 1; otherwise 0
   inputs: GRB2/SOS [cytosol] (activates)
   GRB2/SOS is a positive regulator of Ras.
- ERK1/2 [cytosol]: level 1 if S_5 = 1 and not (S_24 = 1); otherwise 0
   inputs: AZD6244 [extracellular] (inhibits), MEK1 [cytosol] (activates)
   MEK1 is a positive regulator if ERK1/2. AZD6244 s an inhibitor of MAPK/ERK kinase 1/2.
- EFGR [cytosol]: level 1 if S_37 = 1 or S_39 = 1; otherwise 0
   inputs: HBEGF [extracellular] (activates), EGF [extracellular] (activates)
   EGF and HBEGR are positive regulators of EFGR.
- PIP3 [cytosol]: level 1 if S_40 = 1 and not (S_7 = 1); otherwise 0
   inputs: PIK3CA [cytosol] (activates), PTEN [extracellular] (inhibits)
   PIK3KA activates PIP3. PTEN inhibits PIP3.
- SRF - ELK1 [cytosol]: level 1 if S_23 = 1 and S_3 = 1; otherwise 0
   inputs: RP6SKB1 [cytosol] (activates), ERK1/2 [cytosol] (activates)
   ERK1/2 with RP6SKB1 activates SRF-ELK1.
- CDK2-Cyclin E [cytosol]: level 1 if not (S_36 = 1); otherwise 0
   inputs: p21 [cytosol] (inhibits)
   p21 is a negative regulator of CDK2-CyclinE.
- ERBB2/3 [cytosol]: level 1 if S_9 = 1; otherwise 0
   inputs: NRG1 [extracellular] (activates)
   NRG1 activates ERBB2/3.
- AR/HSP [cytosol]: level 1 if S_22 = 1; otherwise 0
   inputs: Androgens [extracellular] (activates)
- IRS1 [cytosol]: level 1 if S_16 = 1 and not (S_14 = 1); otherwise 0
   inputs: Cixutumumab [extracellular] (inhibits), IGFR1A/B [cytosol] (activates)
   IGFR1A/B activates IRS1. Cixutumumab inhibits IRS1 activation.
- PDPK1 [cytosol]: level 1 if S_26 = 1; otherwise 0
   inputs: PIP3 [cytosol] (activates)
   PDPK1 activates PIP3.
- p21 [cytosol]: level 1 if not (S_11 = 1); otherwise 0
   inputs: AKT [cytosol] (inhibits)
   AKT is a negative regulator of p21.
- PIK3CA [cytosol]: level 1 if S_29 = 1 or S_21 = 1 or S_32 = 1; otherwise 0
   inputs: IRS1 [cytosol] (activates), ERBB2/3 [cytosol] (activates), Ras [cytosol] (activates)
   ERBB2/3, IRS1, and Ras are positive regulators of PIK3CA.
- BCL2 [cytosol]: level 1 if not (S_12 = 1); otherwise 0
   inputs: BAD [cytosol] (inhibits)
   BAD is a negative regulator for BCL2.
- Raf [cytosol]: level 1 if S_40 = 1 and not (S_17 = 1) or S_21 = 1; otherwise 0
   inputs: PIK3CA [cytosol] (activates), BKM120 [extracellular] (inhibits), Ras [cytosol] (activates)
   Ras and PIK3CA are positive regulators of Raf. BKM120 is a PI3K inhibitor.